Proposed VEGF-C/D cell signaling pathway to transduce LAM cell proliferation
Vascular Endothelial Growth Factors C and D Induces Proliferation of Lymphangioleiomyomatosis Cells through Autocrine Crosstalk with Endothelium. Rachel B. Issaka, et al. Am J Pathol. 2009 Oct;175(4):1410-1420. PMC2751538, F7

Proposed VEGF-C/D cell signaling pathway to transduce LAM cell proliferation. After VEGF-R3 binding and activation, Akt is phosphorylated and as is in turn mTOR, which by itself or through S6, induces cell proliferation. TSC2 does not appear to have a significant inhibitory effect on VEGF-R3 signaling but does play a modulatory role, and Akt may also have a direct modulatory effect on TSC2. Erk is also used by VEGF-R3 to induce LAM proliferation. LDC-LEC cross talk serves as an activating mechanism for LAM-VEGF-R3 through autocrine production of VEGF-C/D. The potential mechanisms of LDC-LEC cross talk resulting in release of VEGF-C from LDC include soluble factor production and/or cell-cell contact.

Text mining of the figure suggests these Homo sapiens genes: VEGFC, TSC2, MTOR
